Antitoxin DinJ (dinJ, b0226, UniProt Q47150)

Organism: Escherichia coli K-12 MG1655
General function: transcription, DNA-templated
Specific function: Antitoxin component of a toxin-antitoxin (TA) module. A labile antitoxin that counteracts the effect of the YafQ toxin. YafQ and DinJ together bind their own promoter, and by analogy to other TA modules probably repress its expression.Cell death governed by the MazE-MazF and DinJ-YafQ TA modules seems to play a role in biofilm formation.

Gene Ontology:
Function: bacterial-type RNA polymerase core promoter proximal region sequence-specific DNA binding; negative regulation of DNA-templated transcription, initiation; single-species biofilm formation; toxic substance binding; transcription, DNA-templated